Regulated entity: RBPJ/NOTCH
Type: complex
Organism: Homo sapiens
Identifier: SIGNOR-C97
Members: NOTCH1, RBPJ, NOTCH

Curated causal relations that act on it:
1. HES1 (Transcription factor HES-1) down-regulates the activity of RBPJ/NOTCH (complex) by binding.
  Evidence (PMID 16682003; Mus musculus, heart): Here we show that hrt2 and hes1 interact with rbp-jkappa to negatively regulate notch-dependent activation of hrt and hes expression.
2. KDM5A (Lysine-specific demethylase 5A) down-regulates RBPJ/NOTCH (complex) by binding.
  Evidence (PMID 20231316; Drosophila melanogaster, T-lymphocyte): In this study, we show that the histone demethylase kdm5a associated with rbp-j protein and is essential for notch/rbp-j target gene silencing in vitro.
3. NRARP (Notch-regulated ankyrin repeat-containing protein) down-regulates RBPJ/NOTCH (complex) by binding.
  Evidence (PMID 11485984; Xenopus laevis): Overexpression of nrarp in embryos blocks notch signaling and inhibits the activation of notch target genes by icd. We show that nrarp forms a ternary complex with the icd of xnotch1 and the csl protein xsu(h) and that in embryos nrarp promotes the loss of icd.
4. NOTCH (protein family: NOTCH1, NOTCH2, NOTCH4, NOTCH3) is a component of RBPJ/NOTCH (complex).
  Evidence (PMID 12361602; skeletal muscle): Notch is cleaved and translocates to the nucleus, where it activates a family of transcription factors, exemplified by Suppressor of Hairless and CBF/RJBk
  Evidence (PMID 7566092; skeletal muscle): Here we show that activated forms of mNotch associate with the human analogue of Su(H), KBF2/RBP-Jk and act as transcriptional activators through the KBF2-binding sites of the HES-1 promoter.
  Evidence (PMID 23729744): The released NICD translocates directly to the nucleus, where it forms a transcriptional complex with the DNA-binding protein CSL (CBF1, Suppressor of Hairless, Lag1), Mastermind (Mam) and transcriptional co-activators to drive the expression of Notch target genes
  Evidence (PMID 22045613; skeletal muscle): NICD is translocated to the nucleus where it binds recombining binding protein-Jj (RBP-Jj)
5. NOTCH1 (Neurogenic locus notch homolog protein 1) is a component of RBPJ/NOTCH (complex).
  Evidence (PMID 7566092; Homo sapiens): Here we show that activated forms of mNotch associate with the human analogue of Su(H), KBF2/RBP-Jk and act as transcriptional activators through the KBF2-binding sites of the HES-1 promoter.
6. RBPJ (Recombining binding protein suppressor of hairless) is a component of RBPJ/NOTCH (complex).
  Evidence (PMID 21873209; Homo sapiens): When bound to the active intracellular domain of notch (nicd), rbpj recruits a coactivator complex, including a mastermind homologue (maml1-3 in mammals), and drives a complex transcriptional program with pervasive phenotypic effects.
  Evidence (PMID 23729744): The released NICD translocates directly to the nucleus, where it forms a transcriptional complex with the DNA-binding protein CSL (CBF1, Suppressor of Hairless, Lag1), Mastermind (Mam) and transcriptional co-activators to drive the expression of Notch target genes
  Evidence (PMID 12361602): Notch is cleaved and translocates to the nucleus, where it activates a family of transcription factors, exemplified by Suppressor of Hairless and CBF/RJBk